Regulon: BirA regulon
Species: Staphylococcus carnosus subsp. carnosus TM300
Database: RegPrecise 3
Biological process: Biotin biosynthesis
Effector: Biotin
Regulator family: BirA
Regulator locus tag: Sca_1090
Regulog: BirA - Staphylococcaceae
Regulator type: Transcription factor
Regulation mode: repressor
Size: 7 genes in 4 operons
Method: comparative genomics reconstruction; positions are relative to the first gene's start codon

Regulated operons:
- pycA. Site: AATGTAAACTTAAAAATAAATAAAATTAACAAT at -367 (score 7.2). Genes: pycA (Sca_0740): pyruvate carboxylase.
- bioY-SA2076. Site: AATGTAAACTTTTAGTAAATTCAAGTTAACAAT at -75 (score 7.3). Genes: bioY (Sca_1775): biotin transporter BioY; SA2076 (Sca_1774): putative acetyltransferase.
- bioB. Site: AATGTTAACTATATAAAAAAATAAGTTAACAAT at -63 (score 7.4). Genes: bioB (Sca_2002): putative biotin synthase.
- bioY-bioD-bioA. Site: AATGTAAACTTATAAAAATTAAAAGTTTACATT at -73 (score 8). Genes: bioY (Sca_2225): putative biotin synthase; bioD (Sca_2224): putative dethiobiotin synthetase; bioA (Sca_2223): putative adenosylmethionine-8-amino-7-oxononanoate aminotransferase.
